MNXR152441: UDP-glucose:flavonol 7-O-beta-D-glucosyltransferase

Reaction: UDP + Quercimeritrin = UDP-alpha-D-glucose + quercetin
Not balanced or not checked.
Compounds:
- UDP (MNXM1102128; chebi:58223), C9H11N2O12P2, charge -3, SMILES O=C1C=CN([C@@H]2O[C@H](COP(=O)([O-])OP(=O)([O-])[O-])[C@@H](O)[C@H]2O)C(=O)N1
- Quercimeritrin (MNXM739094; seedM:cpd09270)
- UDP-alpha-D-glucose (MNXM1364019; chebi:58885), C15H22N2O17P2, charge -2, SMILES O=C1C=CN([C@@H]2O[C@H](COP(=O)([O-])OP(=O)([O-])O[C@H]3O[C@H](CO)[C@@H](O)[C@H](O)[C@H]3O)[C@@H](O)[C@H]2O)C(=O)N1
- quercetin (MNXM620; chebi:57694), C15H9O7, charge -1, SMILES O=C1C(O)=C(C2=CC(O)=C(O)C=C2)OC2=C1C(O)=CC([O-])=C2
EC numbers: 2.4.1.237 (flavonol 7-O-beta-glucosyltransferase)

The same reaction in each source database:
- ModelSEED rxn04625 (UDP-glucose:flavonol 7-O-beta-D-glucosyltransferase; R06810; UDP-glucose:flavonol 7-O-glucosyltransferase; flavonol 7-O-beta-glucosyltransferase): UDP-glucose + Quercetin = UDP + Quercimeritrin
